EC 2.3.1.266: [ribosomal protein S18]-alanine N-acetyltransferase (BRENDA)
Synonyms: EC 2.3.1.128, MAK3, RimI

Protein in Escherichia coli: studied in [Kazakov 2014, Isono 1980, Yoshikawa 1987]
Natural substrates and products in Escherichia coli: acetyl-CoA + an N-terminal L-alanyl-[S18 protein of 30S ribosome] -> CoA + an N-terminal N-acetyl-L-alanyl-[S18 protein of 30S ribosome] [Kazakov 2014, Isono 1980, Yoshikawa 1987]
Function in Escherichia coli: physiological function (the enzyme does not recognize processed microcin C or its analogs and plays no role in microcin C resistance) [Kazakov 2014]
Subunits in Escherichia coli: x * 16000, SDS-PAGE [Yoshikawa 1987]; x * 18232, calculated from amino acid sequence [Yoshikawa 1987]
Cloning in Escherichia coli: expressed in Escherichia coli BL21(DE3) cells [Kazakov 2014]; expressed in Escherichia coli JM109 cells [Yoshikawa 1987]
Purification in Escherichia coli: Ni HiTrap column chromatography [Kazakov 2014]
Names used in Escherichia coli: RimI [Kazakov 2014, Isono 1980, Yoshikawa 1987]

Protein in Salmonella enterica subsp. enterica serovar Typhimurium: rimI (Q8ZJW4) [Vetting 2008]
Natural substrates and products in Salmonella enterica subsp. enterica serovar Typhimurium: acetyl-CoA + an N-terminal L-alanyl-[S18 protein of 30S ribosome] -> CoA + an N-terminal N-acetyl-L-alanyl-[S18 protein of 30S ribosome] [Vetting 2008]
Inhibitors (-) in Salmonella enterica subsp. enterica serovar Typhimurium: CoA-S-acetyl-ARYFRR (linearly competitive against acetyl-CoA and linearly noncompetitive against S18 protein(1-6)) [Vetting 2008]
Ki in Salmonella enterica subsp. enterica serovar Typhimurium: 0.0041 mM for CoA-S-acetyl-ARYFRR (at pH 7.3 and 25°C) [Vetting 2008]
Crystal structure in Salmonella enterica subsp. enterica serovar Typhimurium: in complex with CoA, acetyl-CoA, and a CoA-S-acetyl-ARYFRR bisubstrate inhibitor, vapor diffusion method, using [Vetting 2008]
Cloning in Salmonella enterica subsp. enterica serovar Typhimurium: expressed in Escherichia coli Rosetta2 (DE3) pLysS cells [Vetting 2008]
Purification in Salmonella enterica subsp. enterica serovar Typhimurium: Ni HiTrap column chromatography [Vetting 2008]
Names used in Salmonella enterica subsp. enterica serovar Typhimurium: RimI [Vetting 2008]

Protein in Saccharomyces cerevisiae: studied in [Tercero 1992]
Natural substrates and products in Saccharomyces cerevisiae: acetyl-CoA + an N-terminal L-alanyl-[L-A virus major coat protein] -> CoA + an N-terminal N-acetyl-L-alanyl-[L-A virus major coat protein] [Tercero 1992]
Function in Saccharomyces cerevisiae: physiological function (the enzyme modifies of the L-A virus-encoded major coat protein NH2 terminus which is essential for viral assembly) [Tercero 1992]
Purification in Saccharomyces cerevisiae: Sepharose column chromatography [Tercero 1992]
Names used in Saccharomyces cerevisiae: MAK3 [Tercero 1992]

References:
[Kazakov 2014] Kazakov, T.; Kuznedelov, K.; Semenova, E.; Mukhamedyarov, D.; Datsenko, K.; Metlitskaya, A.; Vondenhoff, G.; Tikhonov, A.; Agarwal, V.; Nair, S.; Van Aerschot, A.; Severinov, K. The RimL transacetylase provides resistance to translation inhibitor microcin C (2014), J. Bacteriol., 196, 3377-3385 .
[Tercero 1992] Tercero, J.; Wickner, R. MAK3 encodes an N-acetyltransferase whose modification of the L-A gag NH2 terminus is necessary for virus particle assembly (1992), J. Biol. Chem., 267, 20277-20281 .
[Isono 1980] Isono, K.; Isono, S. Ribosomal protein modification in Escherichia coli - II. Studies of a mutant lacking the N-terminal acetylation of protein S18 (1980), Mol. Gen. Genet., 177, 645-651 .
[Yoshikawa 1987] Yoshikawa, A.; Isono, S.; Sheback, A.; Isono, K. Cloning and nucleotide sequencing of the genes rimI and rimJ which encode enzymes acetylating ribosomal proteins S18 and S5 of Escherichia coli K12 (1987), Mol. Gen. Genet., 209, 481-488 .
[Vetting 2008] Vetting, M.; Bareich, D.; Yu, M.; Blanchard, J. Crystal structure of RimI from Salmonella typhimurium LT2, the GNAT responsible for Nalpha-acetylation of ribosomal protein S18 (2008), Protein Sci., 17, 1781-1790 .